Subunit: STX7
Organism: Homo sapiens

Complexes listed under this subunit:
- HT_SC_Cluster152: STX7, YKT6, STX12, VTI1A, TSNARE1, VTI1B [Compleat]
- Vam3p/Vam7 vacuolar tSNARE complex: STX7, STX8 [Compleat; PMID 9710615]
- SNARE complex (Vti1b, Stx6, Stx7): STX7, STX6, STX12, VTI1B [Compleat; PMID 15640147]
- Class C Vps complex (VPS11, VPS18, STX7): STX7, VPS11, VPS18 [CORUM, Compleat; PMID 11382755]